ORC5 (Homo sapiens): relations recorded in Comparative Toxicogenomics Database
Pathway Commons computed the links between genes from records about chemicals. Many just mean that two genes share a chemical or a treatment in the cited papers.

ORC5 has its expression controlled by PPARA [PMID 19710929].
ORC5 is affected by 1-chloro-2,4-dinitrobenzene; 17beta-estradiol [PMID 22574217]; 17beta-hydroxy-5alpha-androstan-3-one [PMID 29581250]; 2,3,7,8-tetrachlorodibenzodioxine [PMID 22574217]; 2-methylcholine [PMID 21179406]; Resveratrol [PMID 23557933]; all-trans-retinoic acid [PMID 21934132, 33167477]; benzo[a]pyrene diol epoxide I [PMID 19150397]; cannabidiol [PMID 27918106]; dicrotophos [PMID 28302478]; hydrogen peroxide [PMID 20044591]; ivermectin [PMID 32959892]; paracetamol [PMID 21420995]; pirinixic acid [PMID 19710929]; sunitinib [PMID 31533062]; urethane [PMID 28818685]; valproic acid [PMID 23179753].